Multifunctional Roles of MicroRNAs in Schistosomiasis
Multifunctional Roles of MicroRNAs in Schistosomiasis. Haoran Zhong, et al. Front Microbiol. 2022;13:925386. PMC9218868, F2

MiRNAs regulate schistosome-induced liver fibrosis through TGF-β/SMAD signaling pathway. The adult paired worms migrate to the portal vein and lay eggs. TGF-β/SMAD signaling pathway, one of the most critical signaling pathways that associated with liver fibrosis in hepatic stellate cells, can be activated by soluble egg antigen TGF-β/SMAD signaling pathway. TGF-β binds to the receptors (TβRI, TβRII, TβRIII) leading to phosphorylation of Smad-2 and Smad-3, followed by aggregation with Smad-4 and subsequently drives the expression of Smad-7 which negatively regulates TGF-β/SMAD signaling pathway. Both host-derived miRNAs (let-7b, miR-130-3p, miR-200a, miR-21, miR-96, miR-454, and miR-351) and worm-derived miRNAs secreted from egg-derived extracellular vesicles (sja-miR-71a and sja-miR-2162) exert vital roles in the progression of schistosome-induced liver fibrosis. This figure was created with Biorender.com.

Possible Homo sapiens genes, matched automatically to the figure's text: SMAD4, VDR, SMAD2, SMAD3, SEMA4D, SMAD7
Possible Mus musculus genes, matched automatically to the figure's text: Smad4, Vdr, Smad2, Smad3, Sema4d, Smad7
